MNXR204497: reaction in the MetaNetX namespace

Reaction: hydrogencarbonate (MNXM1094693) [side 1] + cerivastatin (MNXM1368396) [side 2] = hydrogencarbonate (MNXM1094693) [side 2] + cerivastatin (MNXM1368396) [side 1]
Mass and charge balanced. Transport between compartments.

The same reaction in each source database:
- VMH CRVSthc: Bicarbonate [cytosol] + cerivastatin [extracellular] => Bicarbonate [extracellular] + cerivastatin [cytosol]
